bisphenol A
Mytilus edulis, Comparative Toxicogenomics Database, MeSH C006780

Bisphenol A results in decreased expression of protein:
- ADH, ALDH4A1, ATPSYNBETA, CA1, HAO1, PEX10, TUBB (PMID 16603574)

Bisphenol A results in increased expression of protein:
- CAT, CYP2A6, ECH1, SOD2 (PMID 16603574)
- HSP70 (PMID 16581143)
